D-myo-inositol (1,4,5)-trisphosphate degradation

Organism: Mus musculus
Source: MouseCyc (gene list; steps from MetaCyc)

Identifier: PWY-6363
Pathway class: Cyclitol Degradation
Part of: superpathway of D-myo-inositol (1,4,5)-trisphosphate metabolism
Linked pathways: myo-inositol -> 3-phosphoinositide biosynthesis -> D-myo-inositol (1,4,5)-trisphosphate biosynthesis; D-myo-inositol (1,4,5)-trisphosphate -> D-myo-inositol (1,4,5)-trisphosphate biosynthesis
Expected taxonomic range: Eukaryota
References: PMID 6285891, 3010126, 18774718, 12119359, 6095097, 15574849

Summary (from the reference record of this pathway):
D-myo-inositol (1,4,5)-trisphosphate is a secondary messenger molecule used in signal transduction and lipid signaling in eukaryotic cells. It mediates the biological response of a large number of hormones and neurotransmitters in target cells by regulating calcium release from intracellular stores. D-myo-inositol (1,4,5)-trisphosphate is synthesized by hydrolysis of phosphatidylinositol 4,5-bisphosphate (PIP2), a phospholipid that is located in the plasma membrane, by the action of phospholipase C, as described in D-myo-inositol (1,4,5)-trisphosphate biosynthesis.

Once formed, the levels of D-myo-inositol (1,4,5)-trisphosphate are tightly regulated by two mechanisms.

In the first mechanism, which is described in this pathway, the compound is dephosphorylated in three successive steps, via D-myo-inositol (1,4)-bisphosphate and 1D-myo-inositol 4-monophosphate [PMID 6285891, 6095097], providing myo-inositol that can be recycled to the plasma membrane as posphatidylinositol.

In the second mechanism, D-myo-inositol (1,4,5)-trisphosphate is phosphorylated further to generate additional phosphoinositol compounds, many of which play key roles in various cellular processes (see D-myo-inositol (1,3,4)-trisphosphate biosynthesis).

Reaction steps:
1. H2O + D-myo-inositol (1,4,5)-trisphosphate => D-myo-inositol (1,4)-bisphosphate + phosphate (EC 3.1.3.56; 3.1.3.56-RXN)
2. D-myo-inositol (1,4)-bisphosphate + H2O => phosphate + 1D-myo-inositol 4-monophosphate (EC 3.1.3.57; 3.1.3.57-RXN)
3. 1D-myo-inositol 4-monophosphate + H2O => myo-inositol + phosphate (EC 3.1.3.25; RXN-10952)

Genes (8): Inpp1, Inpp5k, Inpp5j, Inpp5b, Inpp5a, Inpp5d, Inpp5f, Inpp5e
